Reaction: reduced [NADPH--hemoprotein reductase] + (R)-reticuline + O2 = oxidized [NADPH--hemoprotein reductase] + salutaridine + 2 H2O
Not balanced or not checked.
Compounds:
- reduced [NADPH--hemoprotein reductase] (MNXM1090405; rheaG:11964)
- (R)-reticuline (MNXM1699; chebi:58144), C19H24NO4, charge 1, SMILES COC1=CC2=C(C=C1O)[C@@H](CC1=CC(O)=C(OC)C=C1)[NH+](C)CC2
- O2 (MNXM735438; chebi:15379), O2, charge 0, SMILES O=O
- oxidized [NADPH--hemoprotein reductase] (MNXM1090406; rheaG:11965)
- salutaridine (MNXM2280; metacycM:SALUTARIDINE), C19H22NO4, charge 1, SMILES COC1=C[C@]23CC[NH+](C)[C@H](CC4=C2C(O)=C(OC)C=C4)C3=CC1=O
- H2O (WATER; mnx:WATER), H2O, charge 0, SMILES [H]O[H]

The same reaction in each source database:
- Rhea: (R)-reticuline + reduced [NADPH--hemoprotein reductase] + O2 = salutaridine + oxidized [NADPH--hemoprotein reductase] + 2 H2O + H(+)

Names: salutaridine synthase
EC numbers: 1.14.19.67 (salutaridine synthase)
Source identifiers: Rhea 17713
MetaNetX MNXR165898
